Olfr823 (MGI:MGI:3030657)
GO-CAM causal activity model. Organism: Mus musculus.

Annotated activities:
- Or9r3 acts causally upstream of or within sensory perception of smell [PMID 14611657]
- Or9r3 acts causally upstream of or within G protein-coupled receptor signaling pathway [PMID 14611657]
- Or9r3 has olfactory receptor activity [PMID 14611657]
Other statements:
- Or9r3 (located in membrane) [PMID 14611657]